Curated chemical-gene interactions, Comparative Toxicogenomics Database
Organism: Homo sapiens

The compound results in increased expression of protein:
- NFKBIA, NOS2 (PMID 21078380)

The compound results in decreased expression of protein:
- ABCB1 (PMID 16891467)

The compound results in increased phosphorylation of protein:
- AKT1 (PMID 21078380)

Effects on cell and tissue processes:
- the compound results in increased apoptotic process, in MCF-7 Cells (PMID 16891467)
- the compound promotes the reaction [Doxorubicin results in decreased cell population proliferation], in MCF-7 Cells (PMID 16891467)
- the compound results in decreased cell population proliferation, in MCF-7 Cells (PMID 16891467)
- Verapamil promotes the reaction [the compound promotes the reaction [Doxorubicin results in decreased cell population proliferation]], in MCF-7 Cells (PMID 16891467)

Compound: PB28 compound (MeSH C513937)
